EC 2.7.11.21: polo kinase (BRENDA) (part 8 of 15)

IC50 (continued):
- 0.0026 mM for cyclic [-CH2-CO-N[6-[[2-(1-acetyl-1H-indol-3-yl)ethyl]amino]-6-oxohexyl]-CH2-CO-Leu-His-Ser-pThr-NH-CH[CONH2]-CH2-S-] (25°C, pH not specified in the publication); Homo sapiens [Murugan 2013]
- 0.0026 mM for N-(2-(3-(1H-benzo[d]imidazol-1-yl)propoxy)phenyl)-2-methylbenzamide (pH 7.5, 30°C); Homo sapiens [Chen 2015]
- 0.00264 mM for [1-[3-(diethylamino)-2-hydroxypropyl]-1H-indol-3-yl]acetic acid (pH 7.5, 30°C); Homo sapiens [Liu 2015]
- 0.002666 mM for 1-methyl-8-[(2-phenoxyphenyl)amino]-4,5-dihydro-1H-pyrazolo[4,3-h]quinazoline-3-carboxamide; Homo sapiens [Beria 2010]
- 0.00267 mM for 7-(2-bromophenyl)-5-methyl-N-(3,4,5-trimethoxyphenyl)imidazo[5,1-f][1,2,4]triazin-2-amine; Mammalia [Cheung 2008]
- 0.00271 mM for 2-[2-(4-fluorophenyl)-1H-imidazol-1-yl]-5,7,7-trimethyl-8-(propan-2-yl)-7,8-dihydropteridin-6(5H)-one (22°C, pH not specified in the publication); Homo sapiens [Bowers 2013]
- 0.00274 mM for 4-[(5-methyl-7-phenylimidazo[5,1-f][1,2,4]triazin-2-yl)amino]benzenesulfonamide; Mammalia [Cheung 2008]
- 0.00281 mM for 5-methyl-N-(4-nitrophenyl)-7-phenylimidazo[5,1-f][1,2,4]triazin-2-amine; Mammalia [Cheung 2008]
- 0.00283 mM for 7-ethyl-5-methyl-8-phenyl-2-(2-phenyl-1H-imidazol-1-yl)-7,8-dihydropteridin-6(5H)-one (22°C, pH not specified in the publication); Homo sapiens [Bowers 2013]
- 0.0029 mM for 3-[1-[2-hydroxy-3-(pyrrolidin-1-yl)propyl]-1H-indol-3-yl]propanoic acid (pH 7.5, 30°C); Homo sapiens [Liu 2015]
- 0.003 mM for 5-(2-amino-1,3-thiazol-5-yl)-3-[[2-(trifluoromethyl)benzyl]oxy]thiophene-2-carboxamide (larger than 0.003); Mammalia [Sato 2009]
- 0.003 mM for 5-[2-(phenylamino)-1,3-thiazol-5-yl]-3-[[2-(trifluoromethyl)benzyl]oxy]thiophene-2-carboxamide (larger than 0.003); Mammalia [Sato 2009]
- 0.003007 mM for N-[(1S)-1-phenylethyl]-3-thiophen-2-ylisoxazolo[5,4-c]pyridin-5-amine; Homo sapiens [Hanan 2008]
- 0.00303 mM for (7R)-7-ethyl-5-methyl-8-(1H-pyrazol-4-yl)-2-[5-(1,3-thiazol-2-yl)-1H-pyrazol-4-yl]-7,8-dihydropteridin-6(5H)-one (22°C, pH not specified in the publication); Homo sapiens [Bowers 2013]
- 0.0032 mM for (2Z)-2-(5-bromo-2-methoxybenzylidene)-6-methyl-7H-[1,3]thiazolo[3,2-b][1,2,4]triazine-3,7(2H)-dione (pH and temperature not specified in the publication); Homo sapiens [Berg 2016]
- 0.00322 mM for N-(2-(3-(1H-benzo[d]imidazol-1-yl)propoxy)phenyl)-4-chlorobenzylaniline (pH 7.5, 30°C); Homo sapiens [Chen 2015]
- 0.003241 mM for 1-(4-fluorophenyl)-3-methyl-N-[(1S)-1-phenylethyl]-1H-pyrazolo[4,3-c]pyridin-6-amine; Danio rerio [Fucini 2008]
- 0.00327 mM for (7R)-7-ethyl-2-[2-(4-fluorophenyl)-1H-imidazol-1-yl]-5-methyl-8-(1-methyl-1H-pyrazol-4-yl)-7,8-dihydropteridin-6(5H)-one (22°C, pH not specified in the publication); Homo sapiens [Bowers 2013]
- 0.00342 mM for 7-ethyl-2-[2-(4-fluorophenyl)-1H-imidazol-1-yl]-5-methyl-8-(1H-pyrazol-3-yl)-7,8-dihydropteridin-6(5H)-one (22°C, pH not specified in the publication); Homo sapiens [Bowers 2013]
- 0.00347 mM for 1-[2-hydroxy-3-(4-methylpiperazin-1-yl)propyl]-1H-indole-3-carboxylic acid (pH 7.5, 30°C); Homo sapiens [Liu 2015]
- 0.00348 mM for 2-[2-(4-fluorophenyl)-1H-imidazol-1-yl]-5-methyl-7-(2,2,2-trifluoroethyl)-8-(3,3,3-trifluoropropyl)-7,8-dihydropteridin-6(5H)-one (22°C, pH not specified in the publication); Homo sapiens [Bowers 2013]
- 0.00355 mM for (7R)-7-ethyl-2-[2-(4-fluorophenyl)-1H-imidazol-1-yl]-5-methyl-8-(3,3,3-trifluoropropyl)-7,8-dihydropteridin-6(5H)-one (22°C, pH not specified in the publication); Homo sapiens [Bowers 2013]
- 0.003733 mM for 1-methyl-8-[(2-sulfamoylphenyl)amino]-4,5-dihydro-1H-pyrazolo[4,3-h]quinazoline-3-carboxamide (pH 7.9, 25°C); Homo sapiens [Beria 2010]
- 0.00376 mM for 4-[7-ethyl-2-[2-(4-fluorophenyl)-1H-imidazol-1-yl]-5-methyl-6-oxo-6,7-dihydropteridin-8(5H)-yl]benzonitrile (22°C, pH not specified in the publication); Homo sapiens [Bowers 2013]
- 0.004215 mM for N,1-dimethyl-8-(phenylamino)-4,5-dihydro-1H-pyrazolo[4,3-h]quinazoline-3-carboxamide (pH 7.9, 25°C); Homo sapiens [Beria 2010]
- 0.0045 mM for (3S)-4-amino-4-oxo-3-([[2-(4-phenylbutyl)-1-(2-phenylethyl)-1H-benzimidazol-5-yl]carbonyl]amino)butan-2-yl phosphate (pH and temperature not specified in the publication); Homo sapiens [Berg 2016]
- 0.004516 mM for 1-(2-fluorophenyl)-3-methyl-N-[(1S)-1-phenylethyl]-1H-pyrazolo[4,3-c]pyridin-6-amine; Danio rerio [Fucini 2008]
- 0.004528 mM for 3-methyl-1-(4-methylphenyl)-N-[(1S)-1-phenylethyl]-1H-pyrazolo[4,3-c]pyridin-6-amine; Danio rerio [Fucini 2008]
- 0.00466 mM for N-(2-(3-(1H-benzo[d]imidazol-1-yl)propoxy)phenyl)-4-methylbenzylaniline (pH 7.5, 30°C); Homo sapiens [Chen 2015]
- 0.0047 mM for N-(2-(3-(1H-indol-1-yl)propoxy)phenyl)acetamide (pH 7.5, 30°C); Homo sapiens [Chen 2015]
- 0.0048 mM for cyclic [-CH2-CO-N[3-[[2-(1H-indol-3-yl)ethyl]amino]-3-oxopropyl]-CH2-CO-Leu-His-Ser-p-Thr-NH-CH[CONH2]-CH2-S-] (25°C, pH not specified in the publication); Homo sapiens [Murugan 2013]
- 0.00484 mM for 1-[2-hydroxy-3-(pyrrolidin-1-yl)propyl]-1H-indole-3-carboxylic acid (pH 7.5, 30°C); Homo sapiens [Liu 2015]
- 0.004927 mM for 3-(3,4-dimethoxyphenyl)-N-[(1S)-1-phenylethyl]isoxazolo[5,4-c]pyridin-5-amine; Homo sapiens [Hanan 2008]
- 0.00525 mM for LY294002; Homo sapiens [Chopra 2010]
- 0.00559 mM for N-(2-(3-(1H-indol-1-yl)propoxy)phenyl)-2-methylbenzamide (pH 7.5, 30°C); Homo sapiens [Chen 2015]
- 0.00566 mM for 7-(2-methoxyphenyl)-5-methyl-N-(3,4,5-trimethoxyphenyl)imidazo[5,1-f][1,2,4]triazin-2-amine; Mammalia [Cheung 2008]
- 0.005689 mM for 3-(2-methylcyclohexyl)-N-[(1S)-1-phenylethyl]isoxazolo[5,4-c]pyridin-5-amine; Homo sapiens [Hanan 2008]
- 0.00571 mM for 3-[1-[2-hydroxy-3-(piperidin-1-yl)propyl]-1H-indol-3-yl]propanoic acid (pH 7.5, 30°C); Homo sapiens [Liu 2015]
- 0.005928 mM for 1-(3-methoxyphenyl)-3-methyl-N-[(1S)-1-phenylethyl]-1H-pyrazolo[4,3-c]pyridin-6-amine; Danio rerio [Fucini 2008]
- 0.00633 mM for N-(2-(3-(1H-benzo[d]imidazol-1-yl)propoxy)phenyl)-benzamide (pH 7.5, 30°C); Homo sapiens [Chen 2015]
- 0.00683 mM for N-(2-(3-(1H-benzo[d]imidazol-1-yl)propoxy)phenyl)-acetamide (pH 7.5, 30°C); Homo sapiens [Chen 2015]
- 0.00702 mM for N-(2-(3-(1H-indol-1-yl)propoxy)phenyl)benzylaniline (pH 7.5, 30°C); Homo sapiens [Chen 2015]
- 0.00709 mM for N-(2-(3-(1H-benzo[d]imidazol-1-yl)propoxy)phenyl)-4-methylbenzamide (pH 7.5, 30°C); Homo sapiens [Chen 2015]
- 0.00716 mM for 7-ethyl-2-[2-(4-fluorophenyl)-1H-imidazol-1-yl]-5,7-dimethyl-8-(3,3,3-trifluoropropyl)-7,8-dihydropteridin-6(5H)-one (22°C, pH not specified in the publication); Homo sapiens [Bowers 2013]
- 0.007479 mM for 3-[1-(5-[[(1S)-1-phenylethyl]amino]isoxazolo[5,4-c]pyridin-3-yl)piperidin-3-yl]propanamide; Homo sapiens [Hanan 2008]
- 0.00753 mM for (7R)-7-ethyl-2-[2-(4-fluorophenyl)-1H-imidazol-1-yl]-5-methyl-8-[(3S)-tetrahydrofuran-3-yl]-7,8-dihydropteridin-6(5H)-one (22°C, pH not specified in the publication); Homo sapiens [Bowers 2013]
- 0.007685 mM for 3-methyl-1-(2-methylphenyl)-N-[(1S)-1-phenylethyl]-1H-pyrazolo[4,3-c]pyridin-6-amine; Danio rerio [Fucini 2008]
- 0.00776 mM for (7R)-7-ethyl-5-methyl-2-(2-phenyl-1H-imidazol-1-yl)-8-(pyrimidin-5-yl)-7,8-dihydropteridin-6(5H)-one (22°C, pH not specified in the publication); Homo sapiens [Bowers 2013]
- 0.008 mM for BTO-1; Homo sapiens [Brennan 2007]
- 0.0085 mM for cyclic [-CH2-CO-N[2-(1H-indol-3-yl)ethyl]-CH2-CO-Leu-His-Ser-pThr-NH-CH[CONH2]-CH2-S-] (25°C, pH not specified in the publication); Homo sapiens [Murugan 2013]
- 0.00867 mM for (7R)-7-ethyl-2-[2-(4-fluorophenyl)-1H-imidazol-1-yl]-5-methyl-8-(1H-pyrazol-4-yl)-7,8-dihydropteridin-6(5H)-one (22°C, pH not specified in the publication); Homo sapiens [Bowers 2013]
- 0.00939 mM for (7R)-8-(3,3-difluorocyclobutyl)-7-ethyl-2-[2-(4-fluorophenyl)-1H-imidazol-1-yl]-5-methyl-7,8-dihydropteridin-6(5H)-one (22°C, pH not specified in the publication); Homo sapiens [Bowers 2013]
- 0.00948 mM for N-(2-(3-(1H-benzo[d]imidazol-1-yl)propoxy)phenyl)-benzylaniline (pH 7.5, 30°C); Homo sapiens [Chen 2015]
- 0.0098 mM for cyclic (-CH2-CO-Pro-Leu-His-Ser-pThr-Cys-S-) (25°C, pH not specified in the publication); Homo sapiens [Murugan 2013]
- 0.01 mM for 1-(1-methylpiperidin-4-yl)-8-(phenylamino)-4,5-dihydro-1H-pyrazolo[4,3-h]quinazoline-3-carboxamide (larger than 0.010, pH 7.9, 25°C); Homo sapiens [Beria 2010]
- 0.01 mM for 1-methyl-8-[(3-nitrophenyl)amino]-4,5-dihydro-1H-pyrazolo[4,3-h]quinazoline-3-carboxamide (larger than 0.010, pH 7.9, 25°C); Homo sapiens [Beria 2010]
- 0.01 mM for 1-methyl-8-[(4-nitrophenyl)amino]-4,5-dihydro-1H-pyrazolo[4,3-h]quinazoline-3-carboxamide (larger than 0.010, pH 7.9, 25°C); Homo sapiens [Beria 2010]
- 0.01 mM for 1-methyl-N-phenyl-8-(phenylamino)-4,5-dihydro-1H-pyrazolo[4,3-h]quinazoline-3-carboxamide (larger than 0.010, pH 7.9, 25°C); Homo sapiens [Beria 2010]
- 0.01 mM for 1-phenyl-8-(phenylamino)-4,5-dihydro-1H-pyrazolo[4,3-h]quinazoline-3-carboxamide (larger than 0.010, pH 7.9, 25°C); Homo sapiens [Beria 2010]
- 0.01 mM for 3-(3-methylphenyl)-N-[(1S)-1-phenylethyl]isoxazolo[5,4-c]pyridin-5-amine (>0.01); Homo sapiens [Hanan 2008]
- 0.01 mM for 5-methyl-7-phenyl-N-(2-pyridin-4-ylethyl)imidazo[5,1-f][1,2,4]triazin-2-amine (>0.010); Mammalia [Cheung 2008]
- 0.01 mM for 5-methyl-7-phenyl-N-[3-(trifluoromethyl)phenyl]imidazo[5,1-f][1,2,4]triazin-2-amine (>0.010); Mammalia [Cheung 2008]
- 0.01 mM for 5-methyl-7-phenylimidazo[5,1-f][1,2,4]triazin-2-amine (>0.010); Mammalia [Cheung 2008]
- 0.01 mM for 5-methyl-N-(3-morpholin-4-ylpropyl)-7-phenylimidazo[5,1-f][1,2,4]triazin-2-amine (>0.010); Mammalia [Cheung 2008]
- 0.01 mM for 8-(phenylamino)-1-[2-(piperidin-1-yl)ethyl]-4,5-dihydro-1H-pyrazolo[4,3-h]quinazoline-3-carboxamide (larger than 0.010, pH 7.9, 25°C); Homo sapiens [Beria 2010]
- 0.01 mM for 8-[[2-acetyl-3-(4-methylpiperazin-1-yl)phenyl]amino]-1-methyl-4,5-dihydro-1H-pyrazolo[4,3-h]quinazoline-3-carboxamide (larger than 0.010); Homo sapiens [Beria 2010]
- 0.01 mM for 8-[[2-acetyl-4-(4-methylpiperazin-1-yl)phenyl]amino]-1-methyl-4,5-dihydro-1H-pyrazolo[4,3-h]quinazoline-3-carboxamide (larger than 0.010); Homo sapiens [Beria 2010]
- 0.01 mM for 8-[[2-acetyl-5-(4-methylpiperazin-1-yl)phenyl]amino]-1-methyl-4,5-dihydro-1H-pyrazolo[4,3-h]quinazoline-3-carboxamide (larger than 0.010); Homo sapiens [Beria 2010]
- 0.01 mM for ethyl 1-methyl-8-(phenylamino)-4,5-dihydro-1H-pyrazolo[4,3-h]quinazoline-3-carboxylate (larger than 0.010, pH7.9, 25°C); Homo sapiens [Beria 2010]
- 0.01 mM for N-(2-(3-(1H-benzo[d]imidazol-1-yl)propoxy)phenyl)-2-nitrobenzamide (pH 7.5, 30°C); Homo sapiens [Chen 2015]
- 0.01 mM for N-(2-(3-(1H-benzo[d]imidazol-1-yl)propoxy)phenyl)-4-nitrobenzamide (pH 7.5, 30°C); Homo sapiens [Chen 2015]
- 0.01 mM for N-(2-(3-(1H-benzo[d]imidazol-1-yl)propoxy)phenyl)-4-nitrobenzylaniline (pH 7.5, 30°C); Homo sapiens [Chen 2015]
- 0.01 mM for N-(2-(3-(1H-indol-1-yl)propoxy)phenyl)-2-nitrobenzamide (pH 7.5, 30°C); Homo sapiens [Chen 2015]
- 0.01 mM for N-(2-(3-(1H-indol-1-yl)propoxy)phenyl)-4-nitrobenzamide (pH 7.5, 30°C); Homo sapiens [Chen 2015]
- 0.01 mM for N-(2-(3-(1H-indol-1-yl)propoxy)phenyl)benzamide (pH 7.5, 30°C); Homo sapiens [Chen 2015]
- 0.01 mM for N-cyclohexyl-5-methyl-7-phenylimidazo[5,1-f][1,2,4]triazin-2-amine (>0.010); Mammalia [Cheung 2008]
- 0.01 mM for N-cyclopentyl-1-methyl-8-(phenylamino)-4,5-dihydro-1H-pyrazolo[4,3-h]quinazoline-3-carboxamide (larger than 0.010, pH 7.9, 25°C); Homo sapiens [Beria 2010]
- 0.01 mM for N-cyclopropyl-1-methyl-8-(phenylamino)-4,5-dihydro-1H-pyrazolo[4,3-h]quinazoline-3-carboxamide (larger than 0.010, pH 7.9, 25°C); Homo sapiens [Beria 2010]
- 0.01 mM for ONO1910; Homo sapiens [Zimmerman 2007]
- 0.0126 mM for morin; Homo sapiens, Mammalia [Chopra 2010, Schmit 2010]
- 0.01445 mM for 1-(2-methoxyphenyl)-3-methyl-N-[(1S)-1-phenylethyl]-1H-pyrazolo[4,3-c]pyridin-6-amine; Danio rerio [Fucini 2008]
- 0.02 mM for 3-benzyl-N-[(1S)-1-phenylethyl]isoxazolo[5,4-c]pyridin-5-amine (>0.020); Homo sapiens [Hanan 2008]
- 0.0253 mM for 2'-[2-(4-fluorophenyl)-1H-imidazol-1-yl]-5'-methyl-8'-(propan-2-yl)-5',8'-dihydro-6'H-spiro[cyclobutane-1,7'-pteridin]-6'-one (22°C, pH not specified in the publication); Homo sapiens [Bowers 2013]
- 0.0288 mM for (7R)-7-ethyl-2-[2-(4-fluorophenyl)-1H-imidazol-1-yl]-5-methyl-8-(1-methyl-1H-pyrazol-5-yl)-7,8-dihydropteridin-6(5H)-one (22°C, pH not specified in the publication); Homo sapiens [Bowers 2013]
- 0.055 mM for 1-acetyl-L-prolyl-L-leucyl-3-[3-(2-hydroxyethyl)-1-(8-phenyloctyl)-1H-imidazol-3-ium-5-yl]-L-alanyl-L-seryl-O-[[[(2,2-dimethylpropanoyl)oxy]methoxy](hydroxy)phosphoryl]-L-threoninamide (pH and temperature not specified in the publication); Homo sapiens [Berg 2016]
- 0.064 mM for quercetin; Homo sapiens, Mammalia [Chopra 2010, Schmit 2010]
- 0.085 mM for 1-acetyl-L-prolyl-L-leucyl-3-[3-(2-hydroxyethyl)-1-(8-phenyloctyl)-1H-imidazol-3-ium-5-yl]-L-alanyl-L-seryl-O-phosphono-L-threoninamide (pH and temperature not specified in the publication); Homo sapiens [Berg 2016]
- 0.14 mM for AMPPNP (mutant T210D); Homo sapiens [Kothe 2007]
- 0.155 mM for AMPPNP (mutant T210V); Homo sapiens [Kothe 2007]
- 0.166 mM for AMPPNP (wild-type); Homo sapiens [Kothe 2007]
- 0.38 mM for 1-(26-oxo-2,5,8,11,14,17,20,23-octaoxahexacosan-26-yl)-L-prolyl-L-leucyl-3-(8-phenyloctyl)-L-histidyl-L-seryl-(3R)-4-phosphono-L-valinamide (pH and temperature not specified in the publication); Homo sapiens [Berg 2016]
- 122 mM for (4R)-1-acetyl-4-[[(E)-(3-phenylpropylidene)amino]oxy]prolyl-L-leucyl-L-histidyl-L-seryl-O-phosphono-L-threoninamide (pH and temperature not specified in the publication); Homo sapiens [Berg 2016]

KM:
- 0.0002 mM for ATP; Homo sapiens [Johnson 2007]
- 0.0006 mM for Cdc25C (apparent Km, T210D mutant, varied substrate Cdc25c, constant substrate ATP); Homo sapiens [Kothe 2007]
- 0.0006 mM for Cdc25C (mutant T210D); Homo sapiens [Kothe 2007]
- 0.00066 mM for Cdc25C (apparent Km, wild-type enzyme, varied substrate Cdc25c, constant substrate ATP); Homo sapiens [Kothe 2007]
- 0.00066 mM for Cdc25C (wild-type); Homo sapiens [Kothe 2007]
- 0.0008 mM for ATP; Homo sapiens [Johnson 2007]
- 0.0008 mM for Cdc25C (apparent Km, T210V mutant, varied substrate Cdc25c, constant substrate ATP); Homo sapiens [Kothe 2007]
- 0.0008 mM for Cdc25C (mutant T210V); Homo sapiens [Kothe 2007]
- 0.001 mM for ATP; Homo sapiens [Johnson 2007]
- 0.00135 mM for casein (at pH 7.5 and 30°C); Saccharomyces cerevisiae [Chauhan 2019]
- 0.002 mM for ATP (PLK2); Homo sapiens [Johnson 2007]
- 0.003 mM for ATP (apparent Km, T210V mutant, varied substrate ATP, constant substrate Cdc25c); Homo sapiens [Kothe 2007]
- 0.003 mM for ATP (mutant T210V); Homo sapiens [Kothe 2007]
- 0.0032 mM for ATP (apparent Km, wild-type enzyme, varied substrate ATP, constant substrate Cdc25c); Homo sapiens [Kothe 2007]
- 0.0032 mM for ATP (wild-type); Homo sapiens [Kothe 2007]
- 0.004 mM for ATP (apparent Km, T210D mutant, varied substrate ATP, constant substrate Cdc25c); Homo sapiens [Kothe 2007]
- 0.004 mM for ATP (mutant T210D); Homo sapiens [Kothe 2007]
- 0.0055 mM for ATP (apparent Km, hPlk1 1-346 T210D); Homo sapiens [Elling 2008a]
- 0.0064 mM for ATP (apparent Km, zPlk1 1-312 T196D); Danio rerio [Elling 2008a]
- 0.0076 mM for ATP (apparent Km, zPlk1 1-312 wild type); Danio rerio [Elling 2008a]

kcat:
- 0.0019 s-1 for ATP (T210V mutant, varied substrate Cdc25c, constant substrate ATP); Homo sapiens [Kothe 2007]
- 0.0019 s-1 for ATP (mutant T210V); Homo sapiens [Kothe 2007]
- 0.00229 s-1 for ATP (zPlk1 1-312 wild type); Danio rerio [Elling 2008a]
- 0.0041 s-1 for ATP (wild-type); Homo sapiens [Kothe 2007]
- 0.0041 s-1 for ATP (wild-type enzyme, varied substrate ATP, constant substrate Cdc25c); Homo sapiens [Kothe 2007]
- 0.0049 s-1 for Cdc25C (T210V mutant, varied substrate ATP, constant substrate Cdc25c); Homo sapiens [Kothe 2007]
- 0.0049 s-1 for Cdc25C (mutant T210V); Homo sapiens [Kothe 2007]
- 0.0094 s-1 for Cdc25C (wild-type); Homo sapiens [Kothe 2007]
- 0.0094 s-1 for Cdc25C (wild-type enzyme, varied substrate Cdc25c, constant substrate ATP); Homo sapiens [Kothe 2007]
- 0.01311 s-1 for ATP (zPlk1 1-312 T196D); Danio rerio [Elling 2008a]
- 0.01386 s-1 for ATP (hPlk1 1-346 T210D); Homo sapiens [Elling 2008a]
- 0.019 s-1 for ATP (T210D mutant, varied substrate ATP, constant substrate Cdc25c); Homo sapiens [Kothe 2007]
- 0.019 s-1 for ATP (mutant T210D); Homo sapiens [Kothe 2007]
- 0.0376 s-1 for Cdc25C (T210D mutant, varied substrate Cdc25c, constant substrate ATP); Homo sapiens [Kothe 2007]

Specific activity:
- activity of wild-type and mutant GST-tagged or His6-tagged Plk3 with p125; Homo sapiens [Xie 2005]

Function:
- in Plk1, the phosphopeptide binds to a shallow cleft formed between polo box 1 (PB1) and polo box 2 (PB2), which are clamped together by the Polo-cap; Homo sapiens [Berg 2016]
- the three polo boxes of Plk4 not only are crucial for Plk4 homodimerization and ubiquitination but also relieve autoinhibition caused by linker 1. Polo box 3 is required for kinase activity; Drosophila melanogaster [Klebba 2015]
- evolution (the enzyme is a member of the polo-like kinase family. Among the five members, PLK2 is the more closely related to PLK1. The overall structure of the PLK2 PBD is similar to that of the PLK1 PBD, which is composed by two polo boxes each contain b6a structures that form a 12-stranded b sandwich domain. The edge of the interface between the two polo boxes forms the phosphorylated Ser-pSer/pThr motifs binding cleft. On the hand, the peripheral regions around the core binding cleft of the PLK2 PBD is distinct from that of the PLK1 PBD, which might confer the substrate specificity of the PBDs of the polo-like kinase family. Comparison of PLK1 and PL2 substrate binding and structure, detailed overview); Homo sapiens [Shan 2015]
- evolution (the polo-box domain, PBD, is unique to the five-member family of polo-like kinases, found in only Plk1, Plk2, Plk3 and Plk5. Plk4 does not have a PBD, as it has only a single polo box. Unlike the other family members, Plk5 does not contain a kinase domain); Homo sapiens [Berg 2016]
- evolution (the serine/threonine kinase Polo-like kinase 1 (Plk1) is a member of the Polo-like kinases family); Homo sapiens [Chen 2015, Liu 2015]
- malfunction (53BP1 is excluded from the chromatin in mitotic cells and did not colocalize with gH2AX in mitotic cells after damage through irradiation. Inhibition of Plk1 by BI2536 inhibitor arrests cells in mitosis and increases the mobility of 53BP. The removal of pS1618-53BP1 modification correlates to disappearance of pS10-histone H3 as well as degradation of cyclin B and Plk1 during mitotic exit); Homo sapiens [Benada 2015]
- malfunction (a failure in Plk1 regulation of the timing of CENP-Q dissociation from kinetochores leads to chromosome missegregation. Inhibition of Plk1 activity greatly diminishes hyperphosphorylates, slow-migrating PBIP1 (but not the moderately phosphorylated PBIP1 forms because of the presence of Plk1-independent phosphorylation) and appears to eliminate slow-migrating CENP-Q forms); Homo sapiens [Park 2015]
- malfunction (combination treatment with PLK1 and Bcl2 pharmacological inhibitors specifically induces synergistic cell death, partly because of PLK1 inhibitor-mediated depletion of Myc and Mcl1 expression); Homo sapiens [Xiao 2016]
- malfunction (complete inhibition of polo kinase 1 can prevent mitotic entry for hours in a vast majority of TERT-RPE1, HeLa or RKO cells, even without prior activation of the DNA damage checkpoint); Homo sapiens [Pintard 2018]
- malfunction (depletion of PLK1 leads to a delay of cell cycle recovery, and apoptosis); Homo sapiens [Liu 2010]
- malfunction (enzyme downregulation in metastatic prostate cancer cells enhances epithelial characteristics and inhibits cell motility); Homo sapiens [Wu 2016]
- malfunction (heterozygosity of Plk4 does not lead to polyploidization and centrosome amplification); Mus musculus, Homo sapiens [Holland 2012]
- malfunction (kinase activity is impaired in Plk4-DELTAPB3, polo box 3-mutated enzyme, reducing its ability to transautophosphorylate and recruit Slimb and thereby increasing its stability); Drosophila melanogaster [Klebba 2015]
- malfunction (knockdown of Plk1 caused the reduction of telomerase activity, whereas overexpression of Plk1 increased telomerase activity. Overexpression of Plk1 leads to a significant increase of hTERT protein by prolonging its half-life but does not affect the level of hTERT mRNA); Homo sapiens [Huang 2015]
- malfunction (loss of plk-2 inhibits chromosome pairing and licenses synapsis between nonhomologous chromosomes); Caenorhabditis elegans [Labella 2011]
- malfunction (partial functional loss leads to chromosome missegregation); Homo sapiens [Lera 2012]
- malfunction (phenotype of different polo allele combinations compared to the effect of chemical inhibition. The chromosomal passenger complex is mislocalized in polo mutant meiosis. This defective CPC localization is independent of the degree of disruption of the spindle midzone, as visualized by staining for microtubules); Drosophila melanogaster [Carmena 2014]
- malfunction (reduced kinase activity of polo kinase Cdc5 affects chromosome stability and DNA damage response. Cdc5-T238A mutant cells have increased rate of chromosome loss and gross chromosomal rearrangements, indicating altered genome stability. The T238A mutation affects timely localization of Cdc5 to the spindle pole bodies and blocks cell cycle restart after one irreparable double-strand break. In cells responding to alkylating agent metylmethane sulfonate (MMS), the cdc5-T238A mutation reduces the phosphorylation of Mus81-Mms4 resolvase and exacerbates the MMS sensitivity of sgs1D cells that accumulate Holliday junctions. Rad53 dephosphorylation is severely impaired in cdc5-T238A cells till almost 20-22 hours, but the defect is less severe than in cdc5-ad mutant cells. Cdc5-T238A and Cdc5-ad mutant protein variants show altered localization to spindle pole bodies after one irreparable double strand break. Mutant phenotypes, overview); Saccharomyces cerevisiae [Rawal 2016]
- malfunction (upon PLK1 inhibition, phosphorylated histone H3 on Thr 3, a marker of Haspin activity, is reduced. PLK1 inhibition, together with partial inhibition of Aurora B, allows efficient spindle assembly checkpoint override to occur. This phenotype is more pronounced than the phenotype observed by combining the same PLK1 inhibitors with partial MPS1 inhibition. PLK1 inhibition does not obviously cooperate with Haspin inhibition to promote spindle assembly checkpoint override. Effects of the PLK1 inhibitors together with partial inhibition of the three major checkpoint kinases Aurora B, MPS1 and Haspin in maintaining the strength of the nocodazole induced mitotic arrest, overview); Homo sapiens [O'Connor 2015]
- metabolism (cell cycle-dependent regulation of the PBIP1-CENP-Q complex involving the enzyme, overview); Homo sapiens [Park 2015]
- metabolism (polo-like kinase 2 accelerates amyloid precursor protein amyloidogenic cleavage by beta-secretase at synapses and is required for neuronal overactivity-stimulated amyloid beta secretion); Homo sapiens [Lee 2017]
- metabolism (the enzyme affects the Mus81-Mms4 mediated resolution pathway); Saccharomyces cerevisiae [Rawal 2016]
- physiological function (Cdc5 contributes to the timely release of Cdc14 in mitosis. Cdc5 acts in parallel with MEN during anaphase. The MEN-independent Cdc5 function requires active separase and activation by Cdk1-dependent phosphorylation. The Cdc5 function is regulated by sequential Cdk1 phosphorylation. Initial phosphorylation at T242 activates Cdc5, which, in turn, promotes Cdc14 release in the metaphase-to-anaphase transition. Cdc14 release on Cdc5 induction does require active Cdc5 kinase activity, and Cdc5-induced Cdc14 release requires Cdc28-Clb2 activity. Phosphorylation at T70 contributes to Cdc5-MEN function in late anaphase. Cdc5 requires separase to induce Cdc14 release from the nucleolus); Saccharomyces cerevisiae [Rodriguez-Rodriguez 2016]
- physiological function (Cdc5 plays multiple roles during the cell cycle, component of the fourteen early anaphase release, FEAR, pathway, degradation of the protein Swe1 is Cdc5 dependent); Saccharomyces cerevisiae [Liang 2009]
- physiological function (PLK1 is a key regulator of multiple steps during mitotic progression); Homo sapiens [Nappi 2009]
- physiological function (PLK1 is the upstream regulator of SYK tyrosine kinase in B-lineage acute lymphoblastic leukemia cells); Homo sapiens [Uckun 2010]
- physiological function (PLK1 participates in multiple steps in mitosis); Mammalia [Sato 2009]
- physiological function (PLK1 plays a critical role in regulating the cell cycle, PLK inhibition increases gene expression of paramyxovirus); Homo sapiens [Sun 2009]
- physiological function (PLK1 plays an important role in DNA damage recovery); Homo sapiens [Liu 2010]
- physiological function (PLK1 promotes Fbw7 phosphorylation, selfubiquitination, and proteasomal degradation, creating a PLK1-Myc feedforward activation loop in MYC overexpressing tumor cells. PLK1 specifically binds to the SCFFbw7 ubiquitin ligase, phosphorylates it, and promotes its autopolyubiquitination and proteasomal degradation, counteracting Fbw7-mediated degradation of N-Myc and additional substrates, including cyclin E and Mcl1. Stabilized N-Myc in turn directly activates PLK1 transcription, constituting a positive feedforward regulatory loop that reinforces Myc-regulated oncogenic programs, association between Myc deregulation and PLK1 dependence. Analysis of the molecular mechanism responsible for reciprocal activation between Polo-like kinase-1 and N-Myc, PLK1-Fbw7-Myc signaling circuit, overview. PLK1 Reduces Fbw7 stability through promotion of its phosphorylation and autopolyubiquitination, Fbw7 turnover is mediated by autocatalytic ubiquitin transfer); Homo sapiens [Xiao 2016]
- physiological function (PLK1 represents the most studied member of this familiy and has known roles throughout mitosis, including mitotic entry, spindle formation, chromosome segregation, and cytokinesis); Homo sapiens [Emmitte 2009]
- physiological function (PLK4 is a key regulator of centrosome duplication); Homo sapiens [Sillibourne 2010]
- physiological function (Plk1 function as a key regulator of mitotic events by phosphorylating substrate proteins of centrosomes, kinetochores, the mitotic spindle, and the midbody); Homo sapiens [Kishi 2009]
- physiological function (Plk1 functions in multiple steps of mitosis); Homo sapiens [Degenhardt 2010]
- physiological function (Plk1 is a critical regulator of many stages of mitosis); Homo sapiens [Shi 2010]
- physiological function (Plk1 is a fundamental regulator of mitotic progression); Homo sapiens [Beria 2010]

References:
[Xie 2005] Xie, S.; Xie, B.; Lee, M.Y.; Dai, W. Regulation of cell cycle checkpoints by polo-like kinases (2005), Oncogene, 24, 277-286.
[Kothe 2007] Kothe, M.; Kohls, D.; Low, S.; Coli, R.; Cheng, A.C.; Jacques, S.L.; Johnson, T.L.; Lewis, C.; Loh, C.; Nonomiya, J.; Sheils, A.L.; Verdries, K.A.; Wynn, T.A.; Kuhn, C.; Ding, Y.H. Structure of the catalytic domain of human polo-like kinase 1 (2007), Biochemistry, 46, 5960-5971.
[Johnson 2007] Johnson, E.F.; Stewart, K.D.; Woods, K.W.; Giranda, V.L.; Luo, Y. Pharmacological and functional comparison of the polo-like kinase family: insight into inhibitor and substrate specificity (2007), Biochemistry, 46, 9551-9563.
[Zimmerman 2007] Zimmerman, W.C.; Erikson, R.L. Finding Plk3 (2007), Cell Cycle, 6, 1314-1318.
[Brennan 2007] Brennan, I.M.; Peters, U.; Kapoor, T.M.; Straight, A.F. Polo-like kinase controls vertebrate spindle elongation and cytokinesis (2007), PLoS ONE, 2, e409.
[Elling 2008a] Elling, R.A.; Fucini, R.V.; Romanowski, M.J. Structures of the wild-type and activated catalytic domains of Brachydanio rerio Polo-like kinase 1 (Plk1): changes in the active-site conformation and interactions with ligands (2008), Acta Crystallogr. Sect. D, 64, 909-918.
[Hanan 2008] Hanan, E.J.; Fucini, R.V.; Romanowski, M.J.; Elling, R.A.; Lew, W.; Purkey, H.E.; VanderPorten, E.C.; Yang, W. Design and synthesis of 2-amino-isoxazolopyridines as Polo-like kinase inhibitors (2008), Bioorg. Med. Chem. Lett., 18, 5186-5189.
[Fucini 2008] Fucini, R.V.; Hanan, E.J.; Romanowski, M.J.; Elling, R.A.; Lew, W.; Barr, K.J.; Zhu, J.; Yoburn, J.C.; Liu, Y.; Fahr, B.T.; Fan, J.; Lu, Y.; Pham, P.; Choong, I.C.; VanderPorten, E.C.; Bui, M.; Purkey, H.E.; Evanchik, M.J.; Yang, W. Design and synthesis of 2-amino-pyrazolopyridines as Polo-like kinase 1 inhibitors (2008), Bioorg. Med. Chem. Lett., 18, 5648-5652.
[Cheung 2008] Cheung, M.; Kuntz, K.W.; Pobanz, M.; Salovich, J.M.; Wilson, B.J.; Andrews, C.W.; Shewchuk, L.M.; Epperly, A.H.; Hassler, D.F.; Leesnitzer, M.A.; Smith, J.L.; Smith, G.K.; Lansing, T.J.; Mook, R.A. Imidazo[5,1-f][1,2,4]triazin-2-amines as novel inhibitors of polo-like kinase 1 (2008), Bioorg. Med. Chem. Lett., 18, 6214-6217.
[Emmitte 2009] Emmitte, K.A.; Adjabeng, G.M.; Adjebang, G.M.; Andrews, C.W.; Alberti, J.G.; Bambal, R.; Chamberlain, S.D.; Davis-Ward, R.G.; Dickson, H.D.; Hassler, D.F.; Hornberger, K.R.; Jackson, J.R.; Kuntz, K.W.; Lansing, T.J.; Mook, R.A.; Nailor, K.E.; Pobanz, M.A.; Smith, S.C.; Sung, C.M.; Cheung, M. Design of potent thiophene inhibitors of polo-like kinase 1 with improved solubility and reduced protein binding (2009), Bioorg. Med. Chem. Lett., 19, 1694-1697.
[Sato 2009] Sato, Y.; Onozaki, Y.; Sugimoto, T.; Kurihara, H.; Kamijo, K.; Kadowaki, C.; Tsujino, T.; Watanabe, A.; Otsuki, S.; Mitsuya, M.; Iida, M.; Haze, K.; Machida, T.; Nakatsuru, Y.; Komatani, H.; Kotani, H.; Iwasawa, Y. Imidazopyridine derivatives as potent and selective polo-like kinase (PLK) inhibitors (2009), Bioorg. Med. Chem. Lett., 19, 4673-4678.
[Uckun 2010] Uckun, F.M.; Ozer, Z.; Qazi, S.; Tuel-Ahlgren, L.; Mao, C. Polo-like-kinase 1 (PLK1) as a molecular target to overcome SYK-mediated resistance of B-lineage acute lymphoblastic leukaemia cells to oxidative stress (2010), Br. J. Haematol., 148, 714-725.
[Nappi 2009] Nappi, T.C.; Salerno, P.; Zitzelsberger, H.; Carlomagno, F.; Salvatore, G.; Santoro, M. Identification of Polo-like kinase 1 as a potential therapeutic target in anaplastic thyroid carcinoma (2009), Cancer Res., 69, 1916-1923.
[Degenhardt 2010] Degenhardt, Y.; Lampkin, T. Targeting Polo-like kinase in cancer therapy (2010), Clin. Cancer Res., 16, 384-389.
[Chopra 2010] Chopra, P.; Sethi, G.; Dastidar, S.G.; Ray, A. Polo-like kinase inhibitors: an emerging opportunity for cancer therapeutics (2010), Expert Opin. Investig. Drugs, 19, 27-43.
[Shi 2010] Shi, W.; Alajez, N.M.; Bastianutto, C.; Hui, A.B.; Mocanu, J.D.; Ito, E.; Busson, P.; Lo, K.W.; Ng, R.; Waldron, J.; OSullivan, B.; Liu, F.F. Significance of Plk1 regulation by miR-100 in human nasopharyngeal cancer (2010), Int. J. Cancer, 126, 2036-2048.
[Beria 2010] Beria, I.; Ballinari, D.; Bertrand, J.A.; Borghi, D.; Bossi, R.T.; Brasca, M.G.; Cappella, P.; Caruso, M.; Ceccarelli, W.; Ciavolella, A.; Cristiani, C.; Croci, V.; De Ponti, A.; Fachin, G.; Ferguson, R.D.; Lansen, J.; Moll, J.K.; Pesenti, E.; Posteri, H.; Perego, R.; Rocchetti, M.; Storici, P.; Volpi, D. Identification of 4,5-dihydro-1H-pyrazolo[4,3-h]quinazoline derivatives as a new class of orally and selective Polo-like kinase 1 inhibitors (2010), J. Med. Chem., 53, 3532-3551.
[Liang 2009] Liang, F.; Jin, F.; Liu, H.; Wang, Y. The molecular function of the yeast polo-like kinase Cdc5 in Cdc14 release during early anaphase (2009), Mol. Biol. Cell, 20, 3671-3679.
[Sillibourne 2010] Sillibourne, J.E.; Tack, F.; Vloemans, N.; Boeckx, A.; Thambirajah, S.; Bonnet, P.; Ramaekers, F.C.; Bornens, M.; Grand-Perret, T. Autophosphorylation of polo-like kinase 4 and its role in centriole duplication (2010), Mol. Biol. Cell, 21, 547-561.
[Kishi 2009] Kishi, K.; van Vugt, M.A.; Okamoto, K.; Hayashi, Y.; Yaffe, M.B. Functional dynamics of Polo-like kinase 1 at the centrosome (2009), Mol. Cell. Biol., 29, 3134-3150.
[Schmit 2010] Schmit, T.L.; Ledesma, M.C.; Ahmad, N. Modulating polo-like kinase 1 as a means for cancer chemoprevention (2010), Pharm. Res., 27, 989-998.
[Sun 2009] Sun, D.; Luthra, P.; Li, Z.; He, B. PLK1 down-regulates parainfluenza virus 5 gene expression (2009), PLoS Pathog., 5, e1000525.
[Bowers 2013] Bowers, S.; Truong, A.P.; Ye, M.; Aubele, D.L.; Sealy, J.M.; Neitz, R.J.; Hom, R.K.; Chan, W.; Dappen, M.S.; Galemmo, R.A.; Konradi, A.W.; Sham, H.L.; Zhu, Y.L.; Beroza, P.; Tonn, G.; Zhang, H.; Hoffman, J.; Motter, R.; Fauss, D.; Tanaka, P.; Bova, M.P.; Ren, Z.; Tam, D.; Ruslim, L.; Baker, J.; Pandya, D.; Diep, L.; F, F.i. Design and synthesis of highly selective, orally active Polo-like kinase-2 (Plk-2) inhibitors (2013), Bioorg. Med. Chem. Lett., 23, 2743-2749.
[Murugan 2013] Murugan, R.N.; Park, J.E.; Lim, D.; Ahn, M.; Cheong, C.; Kwon, T.; Nam, K.Y.; Choi, S.H.; Kim, B.Y.; Yoon, D.Y.; Yaffe, M.B.; Yu, D.Y.; Lee, K.S.; Bang, J.K. Development of cyclic peptomer inhibitors targeting the polo-box domain of polo-like kinase 1 (2013), Bioorg. Med. Chem., 21, 2623-2634.
[Labella 2011] Labella, S.; Woglar, A.; Jantsch, V.; Zetka, M. Polo kinases establish links between meiotic chromosomes and cytoskeletal forces essential for homolog pairing (2011), Dev. Cell, 21, 948-958.
[Lera 2012] Lera, R.F.; Burkard, M.E. High mitotic activity of Polo-like kinase 1 is required for chromosome segregation and genomic integrity in human epithelial cells (2012), J. Biol. Chem., 287, 42812-42825.
[Liu 2010] Liu, L.; Zhang, M.; Zou, P. Polo-like kinase 1 is essential to DNA damage recovery (2010), Leuk. Lymphoma, 51, 1079-1089.
[Holland 2012] Holland, A.J.; Fachinetti, D.; Da Cruz, S.; Zhu, Q.; Vitre, B.; Lince-Faria, M.; Chen, D.; Parish, N.; Verma, I.M.; Bettencourt-Dias, M.; Cleveland, D.W. Polo-like kinase 4 controls centriole duplication but does not directly regulate cytokinesis (2012), Mol. Biol. Cell, 23, 1838-1845.
[Chen 2015] Chen, D.X.; Huang, J.; Liu, M.; Xu, Y.G.; Jiang, C. Design, synthesis, and evaluation of non-ATP-competitive small-molecule polo-like kinase 1 (Plk1) inhibitors (2015), Arch. Pharm., 348, 2-9.
[Shan 2015] Shan, H.M.; Wang, T.; Quan, J.M. Crystal structure of the polo-box domain of polo-like kinase 2 (2015), Biochem. Biophys. Res. Commun., 456, 780-784.
[O'Connor 2015] O'Connor, A.; Maffini, S.; Rainey, M.D.; Kaczmarczyk, A.; Gaboriau, D.; Musacchio, A.; Santocanale, C. Requirement for PLK1 kinase activity in the maintenance of a robust spindle assembly checkpoint (2015), Biol. Open, 5, 11-19.
[Liu 2015] Liu, M.; Huang, J.; Chen, D.X.; Jiang, C. Identification of indole-3-carboxylic acids as non-ATP-competitive Polo-like kinase 1 (Plk1) inhibitors (2015), Bioorg. Med. Chem. Lett., 25, 431-434.
[Benada 2015] Benada, J.; Burdova, K.; Lidak, T.; von Morgen, P.; Macurek, L. Polo-like kinase 1 inhibits DNA damage response during mitosis (2015), Cell Cycle, 14, 219-231.
[Rawal 2016] Rawal, C.C.; Riccardo, S.; Pesenti, C.; Ferrari, M.; Marini, F.; Pellicioli, A. Reduced kinase activity of polo kinase Cdc5 affects chromosome stability and DNA damage response in S. cerevisiae (2016), Cell Cycle, 15, 2906-2919.
[Rodriguez-Rodriguez 2016] Rodriguez-Rodriguez, J.A.; Moyano, Y.; Jativa, S.; Queralt, E. Mitotic exit function of polo-like kinase Cdc5 is dependent on sequential activation by Cdk1 (2016), Cell Rep., 15, 2050-2062.
[Berg 2016] Berg, A.; Berg, T. Inhibitors of the polo-Box domain of polo-like kinase 1 (2016), ChemBioChem, 17, 650-656.
[Huang 2015] Huang, Y.; Sun, L.; Liu, N.; Wei, Q.; Jiang, L.; Tong, X.; Ye, X. Polo-like kinase 1 (Plk1) up-regulates telomerase activity by affecting human telomerase reverse transcriptase (hTERT) stability (2015), J. Biol. Chem., 290, 18865-18873.
[Park 2015] Park, C.H.; Park, J.E.; Kim, T.S.; Kang, Y.H.; Soung, N.K.; Zhou, M.; Kim, N.H.; Bang, J.K.; Lee, K.S. Mammalian polo-like kinase 1 (Plk1) promotes proper chromosome segregation by phosphorylating and delocalizing the PBIP1-CENP-Q complex from kinetochores (2015), J. Biol. Chem., 290, 8569-8581.
[Xiao 2016] Xiao, D.; Yue, M.; Su, H.; Ren, P.; Jiang, J.; Li, F.; Hu, Y.; Du, H.; Liu, H.; Qing, G. Polo-like kinase-1 regulates Myc stabilization and activates a feedforward circuit promoting tumor cell survival (2016), Mol. Cell, 64, 493-506.
[Carmena 2014] Carmena, M.; Lombardia, M.O.; Ogawa, H.; Earnshaw, W.C. Polo kinase regulates the localization and activity of the chromosomal passenger complex in meiosis and mitosis in Drosophila melanogaster (2014), Open Biology, 4, 140162.
[Klebba 2015] Klebba, J.E.; Buster, D.W.; McLamarrah, T.A.; Rusan, N.M.; Rogers, G.C. Autoinhibition and relief mechanism for polo-like kinase 4 (2015), Proc. Natl. Acad. Sci. USA, 112, E657-E666.
[Wu 2016] Wu, J.; Ivanov, A.I.; Fisher, P.B.; Fu, Z. Polo-like kinase 1 induces epithelial-to-mesenchymal transition and promotes epithelial cell motility by activating CRAF/ERK signaling (2016), eLife, 5, e10734 .
[Chauhan 2019] Chauhan, S.; Samanta, S.; Sharma, N.; Thakur, J.K.; Dev, K.; Sourirajan, A. Saccharomyces cerevisiae polo-like kinase, Cdc5 exhibits ATP-dependent Mg2+-enhanced kinase activity in vitro (2019), Heliyon, 5, e03050 .
[Lee 2017] Lee, Y.; Lee, J.S.; Lee, K.J.; Turner, R.S.; Hoe, H.S.; Pak, D.T.S. Polo-like kinase 2 phosphorylation of amyloid precursor protein regulates activity-dependent amyloidogenic processing (2017), Neuropharmacology, 117, 387-400 .
[Pintard 2018] Pintard, L.; Archambault, V. A unified view of spatio-temporal control of mitotic entry Polo kinase as the key (2018), Open Biology, 8, 180114 .